ANM analysis on long-term PIMi treated cells finds changes in protein complex enriched for signaling and growth pathways
PIM kinase inhibitors block the growth of primary T-cell acute lymphoblastic leukemia: Resistance pathways identified by network modeling analysis. James T. Lim, et al. Mol Cancer Ther. ;19(9):1809-1821. PMC7484401, Figure 4

(A) ANM analysis is shown with nodes representing genes and edge length representing the strength of the protein-protein interaction, with shorter edge lengths indicating higher-weight interactions according to STRING database. The ellipse shaped nodes represent genes in either apoptosis, epidermal growth factor receptor tyrosine kinase inhibitor resistance (EGFR-TKIR), JAK/STAT, mTOR, NF-kB, or PI3K-AKT signaling pathways. The color of the nodes (fill color) indicates the log2(fold change) of the RNA-seq expression in AZDR1 cells compared to HSB-2 naive cells. The red fill indicates significantly increased (FDR<0.05) proteins and blue fill indicates significantly decreased (FDR<0.05) proteins while grey fill indicates not significant (FDR≥0.05). The border color of each node represents pathway membership (e.g. yellow bordered genes are part of the PI3K-AKT signaling pathway). (B) Enrichment of KEGG pathways in active module. The size of the bubble represents gene ratio calculated by taking the number of pathway related genes within the active modules divided by the total number of genes in the pathway. The significance of the pathway enrichment is measured by the FDR (y-axis). Significance is defined as FDR<0.05.

Possible Homo sapiens genes, matched automatically to the figure's text: RELB, FGF7, DDIT4, STAT6, IL2RB, IGF1, TNFSF10, BIRC3, PCK2, TRAF1, IFNAR1, CD40, NOS3, BCL2L11, HSP90AB1, VEGFA, ICAM1, VCAM1, ITGA1, MTOR, PIDD1, CDKN1A, JUN, PLAU, IFNA17, NFKB1, CYCS, FLT3, THBS1, IGF1R, IFNGR1, AKT1, GADD45B, CASP3, CCND2, SOS2, EIF4EBP1, PTPN6, ATM, YWHAQ, CDK6, TNFRSF10A, MYC, PIAS3, PRKCB, PIK3CD, STAT4, LYN, MYB, CTSH, F2R, BAX, ACTG1, TNFAIP3, RRAGD, GSK3B, HSP90B1
